3-Ureidoisobutyrate (cpd03034) in ModelSEED biochemistry

formula C5H9N2O3, charge -1, mass 145.0; SMILES CC(CNC(N)=O)C(=O)[O-]; InChIKey PHENTZNALBMCQD-UHFFFAOYSA-M

Synonyms: (R)-3-ureido-isobutanoate; (R)-3-ureido-isobutyrate; 3-(carbamoylamino)-2-methylpropanoate; 3-ureido-isobutyrate; N-carbamyl-beta-aminoisobutyrate; N-carbamyl-beta-aminoisobutyric acid

KEGG C05100; MetaCyc 3-UREIDO-ISOBUTYRATE; ChEBI 74414; BiGG 3uib

Formed in:
- H2O + Dihydrothymine <=> H+ + 3-Ureidoisobutyrate (rxn02190, EC 3.5.2.2)
Consumed in:
- H2O + 2 H+ + 3-Ureidoisobutyrate => CO2 + NH3 + 3-Aminoisobutanoate (rxn03188, EC 3.5.1.6)
- H2O + 2 H+ + 3-Ureidoisobutyrate => CO2 + NH3 + D-3-Amino-isobutanoate (rxn15489, EC 3.5.1.6)
- H2O + 2 H+ + 3-Ureidoisobutyrate => CO2 + NH3 + L-3-Amino-isobutyrate (rxn15490, EC 3.5.1.6)